Novel role of miR-33 in regulating of mitochondrial function
Novel role of miR-33 in regulating of mitochondrial function. Nathan L. Price, et al. Circ Res. 2015 Jul 17;117(3):225-228. PMC4643669, Figure 1

High rates of cholesterol efflux through cholesterol transporters ABCA1 and ABCG1, such as those observed in macrophage derived foam cells can deplete cellular ATP stores. In response to ATP depletion AMPK becomes activated initiating a number of cellular changes necessary to restore cellular energetic balance. One of these changes involves the activation of PGC1α and stimulation of mitochondrial biogenesis. This results in numerous improvements in mitochondrial function including increased respiration capacity and ATP production thus restoring cellular energy stores necessary for continued removal of intracellular cholesterol. In the present study, Karunakaran and colleagues demonstrate that miR-33 plays an important role in regulation of mitochondrial biogenesis and function through targeting of PGC1α and other mitochondrial genes. Together with earlier work these findings demonstrate the central role of miR-33 in regulating this energetic pathway by direct repression of ABCA1 and ABCG1 (only in rodents) as well as targeting critical genes involved in cellular energy sensing (AMPK), mitochondrial biogenesis, and mitochondrial fatty acid oxidation (CROT, CPT1a, HADHB). This figure was prepared using the Servier Medical Art resources (http://servier.com).

Text mining of the figure suggests these Homo sapiens genes: ABCG1, ABCA1, TFAM, NRF1, PDK4, SLC25A25, CPT1A, CROT, HADHB
